yedP
Escherichia coli K-12 MG1655, RegulonDB 14.5

Location: 2025511-2026326, forward strand
Promoter sequences: the transcription start is the capital letter

Genes in order:
1. yedP (b1955): putative mannosyl-3-phosphoglycerate phosphatase

Transcription units:
- yedP; activated by ppGpp. Weak evidence.
